MNXR177110: RXN-8193.c

Reaction: Isozeaxanthin = 3,4,3',4'-tetradehydroisozeaxanthin
Not balanced or not checked.

The same reaction in each source database:
- ModelSEED rxn24676 (RXN-8193.c): 4,4'-dihydro-beta,beta-carotene = 4 H+ + 3,4,3',4'-tetradehydroisozeaxanthin
